Pathway figure: Metabolic pathways concerning dTTP biosynthesis
Paper: The role of dNTP metabolites in control of the embryonic cell cycle. Boyang Liu, et al. Cell Cycle. 2019;18(21):2817-2827. PMC6791698, F1
Text mining of the figure suggests these Homo sapiens genes: NDP, GLDC, DHFR

Caption: Metabolic pathways concerning dTTP biosynthesis. Indirect catalyzes that would involve multiple steps are shown with dashed arrows. Names of the enzymes are indicated in blue boxes. The pathway is modified from [].
